Terpenoid indole alkaloid pathway
Examining the transcriptional response of overexpressing anthranilate synthase in the hairy roots of an important medicinal plant Catharanthus roseus by RNA-seq. Jiayi Sun, et al. BMC Plant Biol. 2016;16:108. PMC4859987, F1

Terpenoid indole alkaloid pathway. (Dashed lines represent the unknown steps) [, –]

Text mining of the figure suggests these Homo sapiens genes: KLHL27, THAS, INMT
